Organism: Homo sapiens
Source: PhosphoSitePlus regulatory sites

Modified sites with a known effect (1):
- Y361 phosphorylation: KVMENFIyESMRYQP | domain p450 | function: protein degradation; enzymatic activity, induced | PMID 19556341; 31652308

Protein: CYP19A1 (cytochrome P450 family 19 subfamily A member 1)
Protein type: EC 1.14.14.14; Lipid Metabolism - androgen and estrogen; Oxidoreductase
UniProt: P11511
